ochratoxin A (part 5 of 7)
Homo sapiens, Comparative Toxicogenomics Database, MeSH C025589

- [ochratoxin A results in decreased histone H3-K9 acetylation] which results in decreased acetylation of ZNF518A promoter, in Kidney, Epithelial Cells, Cell Line (PMID 29098329)
- [[ochratoxin A results in decreased histone H3-K9 acetylation] which results in decreased acetylation of ZNF518A promoter] which results in decreased expression of ZNF518A mRNA, in Kidney, Epithelial Cells, Cell Line (PMID 29098329)
- [ochratoxin A results in decreased histone H3-K9 acetylation] which results in decreased acetylation of ZZZ3 promoter, in Kidney, Epithelial Cells, Cell Line (PMID 29098329)
- [[ochratoxin A results in decreased histone H3-K9 acetylation] which results in decreased acetylation of ZZZ3 promoter] which results in decreased expression of ZZZ3 mRNA, in Kidney, Epithelial Cells, Cell Line (PMID 29098329)
- [ochratoxin A results in decreased histone H3-K9 acetylation] which results in decreased expression of AMIGO2 mRNA, in Kidney, Epithelial Cells, Cell Line (PMID 29098329)
- [ochratoxin A results in decreased histone H3-K9 acetylation] which results in decreased expression of ASXL1 mRNA, in Kidney, Epithelial Cells, Cell Line (PMID 29098329)
- [ochratoxin A results in decreased histone H3-K9 acetylation] which results in decreased expression of CCNA2 mRNA, in Kidney, Epithelial Cells, Cell Line (PMID 29098329)
- [ochratoxin A results in decreased histone H3-K9 acetylation] which results in decreased expression of CDK14 mRNA, in Kidney, Epithelial Cells, Cell Line (PMID 29098329)
- [ochratoxin A results in decreased histone H3-K9 acetylation] which results in decreased expression of CEP55 mRNA, in Kidney, Epithelial Cells, Cell Line (PMID 29098329)
- [ochratoxin A results in decreased histone H3-K9 acetylation] which results in decreased expression of CLASP2 mRNA, in Kidney, Epithelial Cells, Cell Line (PMID 29098329)
- [ochratoxin A results in decreased histone H3-K9 acetylation] which results in decreased expression of CNOT2 mRNA, in Kidney, Epithelial Cells, Cell Line (PMID 29098329)
- [ochratoxin A results in decreased histone H3-K9 acetylation] which results in decreased expression of CTNND1 mRNA, in Kidney, Epithelial Cells, Cell Line (PMID 29098329)
- [ochratoxin A results in decreased histone H3-K9 acetylation] which results in decreased expression of DDX21 mRNA, in Kidney, Epithelial Cells, Cell Line (PMID 29098329)
- [ochratoxin A results in decreased histone H3-K9 acetylation] which results in decreased expression of DDX50 mRNA, in Kidney, Epithelial Cells, Cell Line (PMID 29098329)
- [ochratoxin A results in decreased histone H3-K9 acetylation] which results in decreased expression of DMTF1 mRNA, in Kidney, Epithelial Cells, Cell Line (PMID 29098329)
- [ochratoxin A results in decreased histone H3-K9 acetylation] which results in decreased expression of DNAJA2 mRNA, in Kidney, Epithelial Cells, Cell Line (PMID 29098329)
- [ochratoxin A results in decreased histone H3-K9 acetylation] which results in decreased expression of ECT2 mRNA, in Kidney, Epithelial Cells, Cell Line (PMID 29098329)
- [ochratoxin A results in decreased histone H3-K9 acetylation] which results in decreased expression of GBP1 mRNA, in Kidney, Epithelial Cells, Cell Line (PMID 29098329)
- [ochratoxin A results in decreased histone H3-K9 acetylation] which results in decreased expression of HSPA2 mRNA, in Kidney, Epithelial Cells, Cell Line (PMID 29098329)
- [ochratoxin A results in decreased histone H3-K9 acetylation] which results in decreased expression of IFI16 mRNA, in Kidney, Epithelial Cells, Cell Line (PMID 29098329)
- [ochratoxin A results in decreased histone H3-K9 acetylation] which results in decreased expression of KIF18A mRNA, in Kidney, Epithelial Cells, Cell Line (PMID 29098329)
- [ochratoxin A results in decreased histone H3-K9 acetylation] which results in decreased expression of MAPRE1 mRNA, in Kidney, Epithelial Cells, Cell Line (PMID 29098329)
- [ochratoxin A results in decreased histone H3-K9 acetylation] which results in decreased expression of MTERF3 mRNA, in Kidney, Epithelial Cells, Cell Line (PMID 29098329)
- [ochratoxin A results in decreased histone H3-K9 acetylation] which results in decreased expression of NCOA3 mRNA, in Kidney, Epithelial Cells, Cell Line (PMID 29098329)
- [ochratoxin A results in decreased histone H3-K9 acetylation] which results in decreased expression of NUP133 mRNA, in Kidney, Epithelial Cells, Cell Line (PMID 29098329)
- [ochratoxin A results in decreased histone H3-K9 acetylation] which results in decreased expression of PMS1 mRNA, in Kidney, Epithelial Cells, Cell Line (PMID 29098329)
- [ochratoxin A results in decreased histone H3-K9 acetylation] which results in decreased expression of PWP1 mRNA, in Kidney, Epithelial Cells, Cell Line (PMID 29098329)
- [ochratoxin A results in decreased histone H3-K9 acetylation] which results in decreased expression of RAD1 mRNA, in Kidney, Epithelial Cells, Cell Line (PMID 29098329)
- [ochratoxin A results in decreased histone H3-K9 acetylation] which results in decreased expression of RAD54B mRNA, in Kidney, Epithelial Cells, Cell Line (PMID 29098329)
- [ochratoxin A results in decreased histone H3-K9 acetylation] which results in decreased expression of RIPK2 mRNA, in Kidney, Epithelial Cells, Cell Line (PMID 29098329)
- [ochratoxin A results in decreased histone H3-K9 acetylation] which results in decreased expression of RNF8 mRNA, in Kidney, Epithelial Cells, Cell Line (PMID 29098329)
- [ochratoxin A results in decreased histone H3-K9 acetylation] which results in decreased expression of TDG mRNA, in Kidney, Epithelial Cells, Cell Line (PMID 29098329)
- [ochratoxin A results in decreased histone H3-K9 acetylation] which results in decreased expression of TFDP2 mRNA, in Kidney, Epithelial Cells, Cell Line (PMID 29098329)
- [ochratoxin A results in decreased histone H3-K9 acetylation] which results in decreased expression of TOPBP1 mRNA, in Kidney, Epithelial Cells, Cell Line (PMID 29098329)
- [ochratoxin A results in decreased histone H3-K9 acetylation] which results in decreased expression of TRAK2 mRNA, in Kidney, Epithelial Cells, Cell Line (PMID 29098329)
- [ochratoxin A results in decreased histone H3-K9 acetylation] which results in decreased expression of TRIB3 mRNA, in Kidney, Epithelial Cells, Cell Line (PMID 29098329)
- [ochratoxin A results in decreased histone H3-K9 acetylation] which results in decreased expression of TSNAX mRNA, in Kidney, Epithelial Cells, Cell Line (PMID 29098329)
- [ochratoxin A results in decreased histone H3-K9 acetylation] which results in decreased expression of TWF1 mRNA, in Kidney, Epithelial Cells, Cell Line (PMID 29098329)
- [ochratoxin A results in decreased histone H3-K9 acetylation] which results in decreased expression of ZBTB18 mRNA, in Kidney, Epithelial Cells, Cell Line (PMID 29098329)
- [ochratoxin A results in decreased histone H3-K9 acetylation] which results in decreased expression of ZNF518A mRNA, in Kidney, Epithelial Cells, Cell Line (PMID 29098329)
- [ochratoxin A results in decreased histone H3-K9 acetylation] which results in decreased expression of ZZZ3 mRNA, in Kidney, Epithelial Cells, Cell Line (PMID 29098329)
- [ochratoxin A results in increased histone H3-K9 acetylation] which results in increased acetylation of ADORA2A promoter, in Kidney, Epithelial Cells, Cell Line (PMID 29098329)
- [ochratoxin A results in increased histone H3-K9 acetylation] which results in increased acetylation of ASIC1 promoter, in Kidney, Epithelial Cells, Cell Line (PMID 29098329)
- [[ochratoxin A results in increased histone H3-K9 acetylation] which results in increased acetylation of ASIC1 promoter] which results in increased expression of ASIC1 mRNA, in Kidney, Epithelial Cells, Cell Line (PMID 29098329)
- [ochratoxin A results in increased histone H3-K9 acetylation] which results in increased acetylation of ATP2C1 promoter, in Kidney, Epithelial Cells, Cell Line (PMID 29098329)
- [[ochratoxin A results in increased histone H3-K9 acetylation] which results in increased acetylation of ATP2C1 promoter] which results in increased expression of ATP2C1 mRNA, in Kidney, Epithelial Cells, Cell Line (PMID 29098329)
- [ochratoxin A results in increased histone H3-K9 acetylation] which results in increased acetylation of ATP6V0C promoter, in Kidney, Epithelial Cells, Cell Line (PMID 29098329)
- [[ochratoxin A results in increased histone H3-K9 acetylation] which results in increased acetylation of ATP6V0C promoter] which results in increased expression of ATP6V0C mRNA, in Kidney, Epithelial Cells, Cell Line (PMID 29098329)
- [ochratoxin A results in increased histone H3-K9 acetylation] which results in increased acetylation of BMP4 promoter, in Kidney, Epithelial Cells, Cell Line (PMID 29098329)
- [[ochratoxin A results in increased histone H3-K9 acetylation] which results in increased acetylation of BMP4 promoter] which results in increased expression of BMP4 mRNA, in Kidney, Epithelial Cells, Cell Line (PMID 29098329)
- [ochratoxin A results in increased histone H3-K9 acetylation] which results in increased acetylation of CABP1 promoter, in Kidney, Epithelial Cells, Cell Line (PMID 29098329)
- [[ochratoxin A results in increased histone H3-K9 acetylation] which results in increased acetylation of CABP1 promoter] which results in increased expression of CABP1 mRNA, in Kidney, Epithelial Cells, Cell Line (PMID 29098329)
- [ochratoxin A results in increased histone H3-K9 acetylation] which results in increased acetylation of CAPZB promoter, in Kidney, Epithelial Cells, Cell Line (PMID 29098329)
- [[ochratoxin A results in increased histone H3-K9 acetylation] which results in increased acetylation of CAPZB promoter] which results in increased expression of CAPZB mRNA, in Kidney, Epithelial Cells, Cell Line (PMID 29098329)
- [ochratoxin A results in increased histone H3-K9 acetylation] which results in increased acetylation of CD22 promoter, in Kidney, Epithelial Cells, Cell Line (PMID 29098329)
- [[ochratoxin A results in increased histone H3-K9 acetylation] which results in increased acetylation of CD22 promoter] which results in increased expression of CD22 mRNA, in Kidney, Epithelial Cells, Cell Line (PMID 29098329)
- [ochratoxin A results in increased histone H3-K9 acetylation] which results in increased acetylation of CD81 promoter, in Kidney, Epithelial Cells, Cell Line (PMID 29098329)
- [[ochratoxin A results in increased histone H3-K9 acetylation] which results in increased acetylation of CD81 promoter] which results in increased expression of CD81 mRNA, in Kidney, Epithelial Cells, Cell Line (PMID 29098329)
- [ochratoxin A results in increased histone H3-K9 acetylation] which results in increased acetylation of CMTM8 promoter, in Kidney, Epithelial Cells, Cell Line (PMID 29098329)
- [ochratoxin A results in increased histone H3-K9 acetylation] which results in increased acetylation of COCH promoter, in Kidney, Epithelial Cells, Cell Line (PMID 29098329)
- [[ochratoxin A results in increased histone H3-K9 acetylation] which results in increased acetylation of COCH promoter] which results in increased expression of COCH mRNA, in Kidney, Epithelial Cells, Cell Line (PMID 29098329)
- [ochratoxin A results in increased histone H3-K9 acetylation] which results in increased acetylation of COL6A1 promoter, in Kidney, Epithelial Cells, Cell Line (PMID 29098329)
- [[ochratoxin A results in increased histone H3-K9 acetylation] which results in increased acetylation of COL6A1 promoter] which results in increased expression of COL6A1 mRNA, in Kidney, Epithelial Cells, Cell Line (PMID 29098329)
- [ochratoxin A results in increased histone H3-K9 acetylation] which results in increased acetylation of COPZ2 promoter, in Kidney, Epithelial Cells, Cell Line (PMID 29098329)
- [[ochratoxin A results in increased histone H3-K9 acetylation] which results in increased acetylation of COPZ2 promoter] which results in increased expression of COPZ2 mRNA, in Kidney, Epithelial Cells, Cell Line (PMID 29098329)
- [ochratoxin A results in increased histone H3-K9 acetylation] which results in increased acetylation of CRHR1 promoter, in Kidney, Epithelial Cells, Cell Line (PMID 29098329)
- [[ochratoxin A results in increased histone H3-K9 acetylation] which results in increased acetylation of CRHR1 promoter] which results in increased expression of CRHR1 mRNA, in Kidney, Epithelial Cells, Cell Line (PMID 29098329)
- [ochratoxin A results in increased histone H3-K9 acetylation] which results in increased acetylation of CRLF1 promoter, in Kidney, Epithelial Cells, Cell Line (PMID 29098329)
- [[ochratoxin A results in increased histone H3-K9 acetylation] which results in increased acetylation of CRLF1 promoter] which results in increased expression of CRLF1 mRNA, in Kidney, Epithelial Cells, Cell Line (PMID 29098329)
- [ochratoxin A results in increased histone H3-K9 acetylation] which results in increased acetylation of CYBA promoter, in Kidney, Epithelial Cells, Cell Line (PMID 29098329)
- [[ochratoxin A results in increased histone H3-K9 acetylation] which results in increased acetylation of CYBA promoter] which results in increased expression of CYBA mRNA, in Kidney, Epithelial Cells, Cell Line (PMID 29098329)
- [ochratoxin A results in increased histone H3-K9 acetylation] which results in increased acetylation of DGCR6 promoter, in Kidney, Epithelial Cells, Cell Line (PMID 29098329)
- [[ochratoxin A results in increased histone H3-K9 acetylation] which results in increased acetylation of DGCR6 promoter] which results in increased expression of DGCR6 mRNA, in Kidney, Epithelial Cells, Cell Line (PMID 29098329)
- [ochratoxin A results in increased histone H3-K9 acetylation] which results in increased acetylation of DNAJC4 promoter, in Kidney, Epithelial Cells, Cell Line (PMID 29098329)
- [[ochratoxin A results in increased histone H3-K9 acetylation] which results in increased acetylation of DNAJC4 promoter] which results in increased expression of DNAJC4 mRNA, in Kidney, Epithelial Cells, Cell Line (PMID 29098329)
- [ochratoxin A results in increased histone H3-K9 acetylation] which results in increased acetylation of E2F1 promoter, in Kidney, Epithelial Cells, Cell Line (PMID 29098329)
- [[ochratoxin A results in increased histone H3-K9 acetylation] which results in increased acetylation of E2F1 promoter] which results in increased expression of E2F1 mRNA, in Kidney, Epithelial Cells, Cell Line (PMID 29098329)
- [ochratoxin A results in increased histone H3-K9 acetylation] which results in increased acetylation of EPHB1 promoter, in Kidney, Epithelial Cells, Cell Line (PMID 29098329)
- [[ochratoxin A results in increased histone H3-K9 acetylation] which results in increased acetylation of EPHB1 promoter] which results in increased expression of EPHB1 mRNA, in Kidney, Epithelial Cells, Cell Line (PMID 29098329)
- [ochratoxin A results in increased histone H3-K9 acetylation] which results in increased acetylation of EPHB6 promoter, in Kidney, Epithelial Cells, Cell Line (PMID 29098329)
- [[ochratoxin A results in increased histone H3-K9 acetylation] which results in increased acetylation of EPHB6 promoter] which results in increased expression of EPHB6 mRNA, in Kidney, Epithelial Cells, Cell Line (PMID 29098329)
- [ochratoxin A results in increased histone H3-K9 acetylation] which results in increased acetylation of ERP44 promoter, in Kidney, Epithelial Cells, Cell Line (PMID 29098329)
- [[ochratoxin A results in increased histone H3-K9 acetylation] which results in increased acetylation of ERP44 promoter] which results in increased expression of ERP44 mRNA, in Kidney, Epithelial Cells, Cell Line (PMID 29098329)
- [ochratoxin A results in increased histone H3-K9 acetylation] which results in increased acetylation of FBN2 promoter, in Kidney, Epithelial Cells, Cell Line (PMID 29098329)
- [[ochratoxin A results in increased histone H3-K9 acetylation] which results in increased acetylation of FBN2 promoter] which results in increased expression of FBN2 mRNA, in Kidney, Epithelial Cells, Cell Line (PMID 29098329)
- [ochratoxin A results in increased histone H3-K9 acetylation] which results in increased acetylation of FKBP1A promoter, in Kidney, Epithelial Cells, Cell Line (PMID 29098329)
- [[ochratoxin A results in increased histone H3-K9 acetylation] which results in increased acetylation of FKBP1A promoter] which results in increased expression of FKBP1A mRNA, in Kidney, Epithelial Cells, Cell Line (PMID 29098329)
- [ochratoxin A results in increased histone H3-K9 acetylation] which results in increased acetylation of FKBP2 promoter, in Kidney, Epithelial Cells, Cell Line (PMID 29098329)
- [[ochratoxin A results in increased histone H3-K9 acetylation] which results in increased acetylation of FKBP2 promoter] which results in increased expression of FKBP2 mRNA, in Kidney, Epithelial Cells, Cell Line (PMID 29098329)
- [ochratoxin A results in increased histone H3-K9 acetylation] which results in increased acetylation of FKBP8 promoter, in Kidney, Epithelial Cells, Cell Line (PMID 29098329)
- [[ochratoxin A results in increased histone H3-K9 acetylation] which results in increased acetylation of FKBP8 promoter] which results in increased expression of FKBP8 mRNA, in Kidney, Epithelial Cells, Cell Line (PMID 29098329)
- [ochratoxin A results in increased histone H3-K9 acetylation] which results in increased acetylation of GALNT11 promoter, in Kidney, Epithelial Cells, Cell Line (PMID 29098329)
- [ochratoxin A results in increased histone H3-K9 acetylation] which results in increased acetylation of GPC1 promoter, in Kidney, Epithelial Cells, Cell Line (PMID 29098329)
- [[ochratoxin A results in increased histone H3-K9 acetylation] which results in increased acetylation of GPC1 promoter] which results in increased expression of GPC1 mRNA, in Kidney, Epithelial Cells, Cell Line (PMID 29098329)
- [ochratoxin A results in increased histone H3-K9 acetylation] which results in increased acetylation of GPX1 promoter, in Kidney, Epithelial Cells, Cell Line (PMID 29098329)
- [[ochratoxin A results in increased histone H3-K9 acetylation] which results in increased acetylation of GPX1 promoter] which results in increased expression of GPX1 mRNA, in Kidney, Epithelial Cells, Cell Line (PMID 29098329)
- [ochratoxin A results in increased histone H3-K9 acetylation] which results in increased acetylation of GPX4 promoter, in Kidney, Epithelial Cells, Cell Line (PMID 29098329)
- [[ochratoxin A results in increased histone H3-K9 acetylation] which results in increased acetylation of GPX4 promoter] which results in increased expression of GPX4 mRNA, in Kidney, Epithelial Cells, Cell Line (PMID 29098329)
- [ochratoxin A results in increased histone H3-K9 acetylation] which results in increased acetylation of GRIN1 promoter, in Kidney, Epithelial Cells, Cell Line (PMID 29098329)
- [[ochratoxin A results in increased histone H3-K9 acetylation] which results in increased acetylation of GRIN1 promoter] which results in increased expression of GRIN1 mRNA, in Kidney, Epithelial Cells, Cell Line (PMID 29098329)
- [ochratoxin A results in increased histone H3-K9 acetylation] which results in increased acetylation of GSTM3 promoter, in Kidney, Epithelial Cells, Cell Line (PMID 29098329)
- [[ochratoxin A results in increased histone H3-K9 acetylation] which results in increased acetylation of GSTM3 promoter] which results in increased expression of GSTM3 mRNA, in Kidney, Epithelial Cells, Cell Line (PMID 29098329)
- [ochratoxin A results in increased histone H3-K9 acetylation] which results in increased acetylation of HLA-B promoter, in Kidney, Epithelial Cells, Cell Line (PMID 29098329)
- [[ochratoxin A results in increased histone H3-K9 acetylation] which results in increased acetylation of HLA-B promoter] which results in increased expression of HLA-B mRNA, in Kidney, Epithelial Cells, Cell Line (PMID 29098329)
- [ochratoxin A results in increased histone H3-K9 acetylation] which results in increased acetylation of HLA-C promoter, in Kidney, Epithelial Cells, Cell Line (PMID 29098329)
- [[ochratoxin A results in increased histone H3-K9 acetylation] which results in increased acetylation of HLA-C promoter] which results in increased expression of HLA-C mRNA, in Kidney, Epithelial Cells, Cell Line (PMID 29098329)
- [ochratoxin A results in increased histone H3-K9 acetylation] which results in increased acetylation of HLA-E promoter, in Kidney, Epithelial Cells, Cell Line (PMID 29098329)
- [[ochratoxin A results in increased histone H3-K9 acetylation] which results in increased acetylation of HLA-E promoter] which results in increased expression of HLA-E mRNA, in Kidney, Epithelial Cells, Cell Line (PMID 29098329)
- [ochratoxin A results in increased histone H3-K9 acetylation] which results in increased acetylation of HLA-F promoter, in Kidney, Epithelial Cells, Cell Line (PMID 29098329)
- [[ochratoxin A results in increased histone H3-K9 acetylation] which results in increased acetylation of HLA-F promoter] which results in increased expression of HLA-F mRNA, in Kidney, Epithelial Cells, Cell Line (PMID 29098329)
- [ochratoxin A results in increased histone H3-K9 acetylation] which results in increased acetylation of HSPA6 promoter, in Kidney, Epithelial Cells, Cell Line (PMID 29098329)
- [[ochratoxin A results in increased histone H3-K9 acetylation] which results in increased acetylation of HSPA6 promoter] which results in increased expression of HSPA6 mRNA, in Kidney, Epithelial Cells, Cell Line (PMID 29098329)
- [ochratoxin A results in increased histone H3-K9 acetylation] which results in increased acetylation of IFI6 promoter, in Kidney, Epithelial Cells, Cell Line (PMID 29098329)
- [[ochratoxin A results in increased histone H3-K9 acetylation] which results in increased acetylation of IFI6 promoter] which results in increased expression of IFI6 mRNA, in Kidney, Epithelial Cells, Cell Line (PMID 29098329)
- [ochratoxin A results in increased histone H3-K9 acetylation] which results in increased acetylation of IFITM3 promoter, in Kidney, Epithelial Cells, Cell Line (PMID 29098329)
- [[ochratoxin A results in increased histone H3-K9 acetylation] which results in increased acetylation of IFITM3 promoter] which results in increased expression of IFITM3 mRNA, in Kidney, Epithelial Cells, Cell Line (PMID 29098329)
- [ochratoxin A results in increased histone H3-K9 acetylation] which results in increased acetylation of IL13 promoter, in Kidney, Epithelial Cells, Cell Line (PMID 29098329)
- [[ochratoxin A results in increased histone H3-K9 acetylation] which results in increased acetylation of IL13 promoter] which results in increased expression of IL13 mRNA, in Kidney, Epithelial Cells, Cell Line (PMID 29098329)
- [ochratoxin A results in increased histone H3-K9 acetylation] which results in increased acetylation of IL17RC promoter, in Kidney, Epithelial Cells, Cell Line (PMID 29098329)
- [[ochratoxin A results in increased histone H3-K9 acetylation] which results in increased acetylation of IL17RC promoter] which results in increased expression of IL17RC mRNA, in Kidney, Epithelial Cells, Cell Line (PMID 29098329)
- [ochratoxin A results in increased histone H3-K9 acetylation] which results in increased acetylation of MAPK4 promoter, in Kidney, Epithelial Cells, Cell Line (PMID 29098329)
- [ochratoxin A results in increased histone H3-K9 acetylation] which results in increased acetylation of MMP11 promoter, in Kidney, Epithelial Cells, Cell Line (PMID 29098329)
- [[ochratoxin A results in increased histone H3-K9 acetylation] which results in increased acetylation of MMP11 promoter] which results in increased expression of MMP11 mRNA, in Kidney, Epithelial Cells, Cell Line (PMID 29098329)
- [ochratoxin A results in increased histone H3-K9 acetylation] which results in increased acetylation of MRC2 promoter, in Kidney, Epithelial Cells, Cell Line (PMID 29098329)
- [[ochratoxin A results in increased histone H3-K9 acetylation] which results in increased acetylation of MRC2 promoter] which results in increased expression of MRC2 mRNA, in Kidney, Epithelial Cells, Cell Line (PMID 29098329)
- [ochratoxin A results in increased histone H3-K9 acetylation] which results in increased acetylation of MSLN promoter, in Kidney, Epithelial Cells, Cell Line (PMID 29098329)
- [[ochratoxin A results in increased histone H3-K9 acetylation] which results in increased acetylation of MSLN promoter] which results in increased expression of MSLN mRNA, in Kidney, Epithelial Cells, Cell Line (PMID 29098329)
- [ochratoxin A results in increased histone H3-K9 acetylation] which results in increased acetylation of NECTIN1 promoter, in Kidney, Epithelial Cells, Cell Line (PMID 29098329)
- [[ochratoxin A results in increased histone H3-K9 acetylation] which results in increased acetylation of NECTIN1 promoter] which results in increased expression of NECTIN1 mRNA, in Kidney, Epithelial Cells, Cell Line (PMID 29098329)
- [ochratoxin A results in increased histone H3-K9 acetylation] which results in increased acetylation of NETO2 promoter, in Kidney, Epithelial Cells, Cell Line (PMID 29098329)
- [ochratoxin A results in increased histone H3-K9 acetylation] which results in increased acetylation of NFATC1 promoter, in Kidney, Epithelial Cells, Cell Line (PMID 29098329)
- [[ochratoxin A results in increased histone H3-K9 acetylation] which results in increased acetylation of NFATC1 promoter] which results in increased expression of NFATC1 mRNA, in Kidney, Epithelial Cells, Cell Line (PMID 29098329)
- [ochratoxin A results in increased histone H3-K9 acetylation] which results in increased acetylation of NOTCH1 promoter, in Kidney, Epithelial Cells, Cell Line (PMID 29098329)
- [ochratoxin A results in increased histone H3-K9 acetylation] which results in increased acetylation of OCLN promoter, in Kidney, Epithelial Cells, Cell Line (PMID 29098329)
- [ochratoxin A results in increased histone H3-K9 acetylation] which results in increased acetylation of PEAR1 promoter, in Kidney, Epithelial Cells, Cell Line (PMID 29098329)
- [ochratoxin A results in increased histone H3-K9 acetylation] which results in increased acetylation of POLR2I promoter, in Kidney, Epithelial Cells, Cell Line (PMID 29098329)
- [[ochratoxin A results in increased histone H3-K9 acetylation] which results in increased acetylation of POLR2I promoter] which results in increased expression of POLR2I mRNA, in Kidney, Epithelial Cells, Cell Line (PMID 29098329)
- [ochratoxin A results in increased histone H3-K9 acetylation] which results in increased acetylation of PPP1R14B promoter, in Kidney, Epithelial Cells, Cell Line (PMID 29098329)
- [[ochratoxin A results in increased histone H3-K9 acetylation] which results in increased acetylation of PPP1R14B promoter] which results in increased expression of PPP1R14B mRNA, in Kidney, Epithelial Cells, Cell Line (PMID 29098329)
- [ochratoxin A results in increased histone H3-K9 acetylation] which results in increased acetylation of PRDX2 promoter, in Kidney, Epithelial Cells, Cell Line (PMID 29098329)
- [[ochratoxin A results in increased histone H3-K9 acetylation] which results in increased acetylation of PRDX2 promoter] which results in increased expression of PRDX2 mRNA, in Kidney, Epithelial Cells, Cell Line (PMID 29098329)
- [ochratoxin A results in increased histone H3-K9 acetylation] which results in increased acetylation of PRELP promoter, in Kidney, Epithelial Cells, Cell Line (PMID 29098329)
- [[ochratoxin A results in increased histone H3-K9 acetylation] which results in increased acetylation of PRELP promoter] which results in increased expression of PRELP mRNA, in Kidney, Epithelial Cells, Cell Line (PMID 29098329)
